Kinetic measurements of one enzymatic reaction
Escherichia coli: 3-methyl-2-oxobutanoate hydroxymethyltransferase (EC 2.1.2.11), panB (P31057). Source: Ketopantoate hydroxymethyltransferase. II. Physical, catalytic, and regulatory properties (PMID 6463).
  - forward direction; rate law Hill Cooperativity; pH 6.8, 37 °C; Km(Tetrahydrofolyl-[Glu](3)) 0.00018 M, S_half(Tetrahydrofolyl-[Glu](3)) 0.0001 M, Vmax 0.0001117 mol s^-1 g^-1, concentration(2-Dehydropantoate) 0.007 M

Reaction: 2-Dehydropantoate + Tetrahydrofolyl-[Glu](3) <-> H2O + alpha-Ketovaline + 5,10-Methylenetetrahydrofolyl-[Glu](3) (SABIO-RK)